MNXR163514: 4-hydroxybenzoate adenylyltransferase FadD22

Reaction: 4-hydroxybenzoyl-5'-AMP + Acyl-carrier protein = AMP + 4-Hydroxybenzoyl-[acp]
Not balanced or not checked.
Compounds:
- 4-hydroxybenzoyl-5'-AMP (MNXM146972; chebi:86435), C17H17N5O9P, charge -1, SMILES NC1=NC=NC2=C1N=CN2[C@@H]1O[C@H](COP(=O)([O-])OC(=O)C2=CC=C(O)C=C2)[C@@H](O)[C@H]1O
- Acyl-carrier protein (MNXM740694; keggC:C00229), H4S*, charge 0, SMILES [H]S[*]([H])([H])[H]
- AMP (MNXM728294; chebi:456215), C10H12N5O7P, charge -2, SMILES NC1=NC=NC2=C1N=CN2[C@@H]1O[C@H](COP(=O)([O-])[O-])[C@@H](O)[C@H]1O
- 4-Hydroxybenzoyl-[acp] (MNXM743674; keggC:C21505), C7H5O2S*, charge 0, SMILES [*]SC(=O)C1=CC=C(O)C=C1
EC numbers: 6.2.1.50 (4-hydroxybenzoate adenylyltransferase FadD22)

The same reaction in each source database:
- KEGG R11873: 4-Hydroxybenzoyl-adenylate + Acyl-carrier protein <=> AMP + 4-Hydroxybenzoyl-[acp]
